Polypeptide chain elongation in Shewanella sp. (strain W3-18-1)

Class: Protein biosynthesis

Member: Elongation factor P, gene efp (Sputw3181_2133), UniProt A1RJW6
  Location: Cytoplasm
  Function: Involved in peptide bond synthesis. Stimulates efficient translation and peptide-bond synthesis on native or reconstituted 70S ribosomes in vitro. Probably functions indirectly by altering the affinity of the ribosome for aminoacyl-tRNA, thus increasing their reactivity as acceptors for peptidyl transferase.
  Evidence for the pathway: by sequence model
